PRKACA: innate immunity interactions
Curated in InnateDB. Organism: Homo sapiens.

- ADRB2 interacts with PRKACA (physical association). coimmunoprecipitation, epithelial cell, embryonic kidney cell line, PMID 10753752
- Complex of 10 interactors (physical association). anti tag coimmunoprecipitation, epithelial cell, embryonic kidney cell line, PMID 22792062
- Complex of 3 interactors (physical association). coimmunoprecipitation, kidney cell line, PMID 19531803
- GATA3 interacts with PRKACA (phosphorylation reaction). protein kinase assay, epithelial cell, medullary breast carcinoma cell, PMID 25479686
- PRKACA interacts with EGR1 (physical association; PRKACA dna). chromatin immunoprecipitation assay, prostate cancer cell line, PMID 19032775
- PRKACA interacts with MAP3K7 (physical association). anti tag coimmunoprecipitation, epithelial cell, embryonic kidney cell line, PMID 25028512
- Phosphorylation of Map3k7 by PRKACA (phosphorylation reaction; PRKACA as enzyme, Map3k7 as enzyme target). protein kinase assay, PMID 25028512
- SOX11 interacts with PRKACA (physical association; PRKACA dna). chromatin immunoprecipitation assay, mantle cell lymphoma cell, PMID 24681958